Pathway: glycine biosynthesis
Organism: Burkholderia lata (strain ATCC 17760 / DSM 23089 / LMG 22485 / NCIMB 9086 / R18194 / 383)

Class: Amino-acid biosynthesis

Sub-pathway: glycine from L-serine
Step 1 of 1: Serine hydroxymethyltransferase 1, gene glyA1 (Bcep18194_B0571), UniProt Q39A26, EC 2.1.2.1
  (6R)-5,10-methylene-5,6,7,8-tetrahydrofolate + glycine + H2O = (6S)-5,6,7,8-tetrahydrofolate + L-serine [RHEA:15481]
  Cofactors: pyridoxal 5'-phosphate
  Location: Cytoplasm
  Evidence for the pathway: by sequence model
Step 1 of 1: Serine hydroxymethyltransferase 2, gene glyA2 (Bcep18194_B2754), UniProt Q391K1, EC 2.1.2.1
  (6R)-5,10-methylene-5,6,7,8-tetrahydrofolate + glycine + H2O = (6S)-5,6,7,8-tetrahydrofolate + L-serine [RHEA:15481]
  Cofactors: pyridoxal 5'-phosphate
  Location: Cytoplasm
  Evidence for the pathway: by sequence model
Step 1 of 1: Serine hydroxymethyltransferase 3, gene glyA3 (Bcep18194_A3895), UniProt Q39J72, EC 2.1.2.1
  (6R)-5,10-methylene-5,6,7,8-tetrahydrofolate + glycine + H2O = (6S)-5,6,7,8-tetrahydrofolate + L-serine [RHEA:15481]
  Cofactors: pyridoxal 5'-phosphate
  Location: Cytoplasm
  Evidence for the pathway: by sequence model
